RHEA:57432: 3-methoxycatechol + reduced [NADH--hemoprotein reductase] + O2 = 1,2,3-trihydroxybenzene + oxidized [NADH--hemoprotein reductase] + formaldehyde + H2O + H(+)

Left side:
- 3-methoxycatechol: CHEBI:141700; formula C7H8O3, charge 0; SMILES COc1cccc(O)c1O
- reduced [NADH--hemoprotein reductase]: GENERIC:14893; reactive part FADH2 (CHEBI:58307)
- O2 [dioxygen]: CHEBI:15379; formula O2, charge 0; SMILES O=O
Right side:
- 1,2,3-trihydroxybenzene [pyrogallol]: CHEBI:16164; formula C6H6O3, charge 0; SMILES Oc1cccc(O)c1O
- oxidized [NADH--hemoprotein reductase]: GENERIC:14894; reactive part FAD (CHEBI:57692)
- formaldehyde: CHEBI:16842; formula CH2O, charge 0; SMILES C=O
- H2O [water]: CHEBI:15377; formula H2O, charge 0; SMILES O
- H(+) [hydron]: CHEBI:15378; formula H, charge 1; SMILES [H+]
Reaction SMILES (left to right): COC1=CC=CC(O)=C1O.CC1=CC2=C(C=C1C)N(C[C@H](O)[C@H](O)[C@H](O)COP(=O)([O-])OP(=O)([O-])OC[C@H]1O[C@@H](N3C=NC4=C3N=CN=C4N)[C@H](O)[C@@H]1O)C1=C(N2)C(=O)NC(=O)N1.O=O>>OC1=CC=CC(O)=C1O.CC1=CC2=C(C=C1C)N(C[C@H](O)[C@H](O)[C@H](O)COP(=O)([O-])OP(=O)([O-])OC[C@H]1O[C@@H](N3C=NC4=C3N=CN=C4N)[C@H](O)[C@@H]1O)C1=NC(=O)[N-]C(=O)C1=N2.[H]C([H])=O.[H]O[H].[H+]
Status: approved, chemically balanced.

Enzymes curated in Swiss-Prot (1 proteins, 1 organisms):
- Amycolatopsis sp. (strain ATCC 39116 / 75iv2): gcoA, Aromatic O-demethylase, cytochrome P450 subunit (P0DPQ7; experimental; PMID:29950589)

Literature: PMID:29950589
